(S)-camphor degradation

Organisms with evidence: Pseudomonas putida
Source: MetaCyc
The source copy stores no step order; order and directions below are inferred from shared metabolites.

Identifier: PWY-6989
Synonyms: (-)-camphor degradation; L-camphor degradation
Pathway class: Camphor Degradation
Expected taxonomic range: Pseudomonadota

Reactions in order:
1. (-)-camphor + 2 reduced putidaredoxin [iron-sulfur] cluster + oxygen + 2 H+ => (-)-exo-3-hydroxycamphor + 2 oxidized putidaredoxin [iron-sulfur] cluster + H2O (EC 1.14.15.1; RXN-13041)
   enzyme: (S)-camphor 5-monooxygenase [Pseudomonas putida], encoded by camC (P00183)
2. (-)-exo-3-hydroxycamphor + NAD+ => (1S)-bornane-2,5-dione + NADH + H+ (EC 1.1.1.-; RXN-13042)
   enzyme: 3-exo-hydroxycamphor dehydrogenase, gene not recorded
3. (1S)-bornane-2,5-dione + FMNH2 + oxygen => (-)-5-oxo-1,2-campholide + H2O + FMN + H+ (EC 1.14.14.155; RXN-13043)
   enzyme: 3,6-diketocamphane 1,6-monooxygenase, gene not recorded (protein 3,6-diketocamphane 1,6-monooxygenase oxygenating component monomer); cofactors: FMN
   enzyme: 3,6-diketocamphane 1,6-monooxygenase [Pseudomonas putida], encoded by camE36
4. (-)-5-oxo-1,2-campholide => [(1R)-4,5,5-trimethyl-2-oxocyclopent-3-enyl]acetate + H+ (RXN-13044; spontaneous)
5. [(1R)-4,5,5-trimethyl-2-oxocyclopent-3-enyl]acetate + ATP + coenzyme A => [(1R)-2,2,3-trimethyl-5-oxocyclopent-3-enyl]acetyl-CoA + AMP + diphosphate (EC 6.2.1.38; R545-RXN)
   enzyme: (4,5,5-trimethyl-2-oxocyclopent-3-enyl)acetyl-CoA synthase, gene not recorded (protein 2-oxo-Δ3-4,5,5-trimethylcyclopentenyl acetyl coA synthase subunit A + 2-oxo-Δ3-4,5,5-trimethylcyclopentenyl acetyl coA synthase subunit B)
   enzyme: (4,5,5-trimethyl-2-oxocyclopent-3-enyl)acetyl-CoA synthase [Pseudomonas putida], encoded by camF2, camF1
6. H+ + [(1R)-2,2,3-trimethyl-5-oxocyclopent-3-enyl]acetyl-CoA + NADPH + oxygen => [(2R)-3,3,4-trimethyl-6-oxo-3,6-dihydro-1H-pyran-2-yl]acetyl-CoA + NADP+ + H2O (EC 1.14.13.160; R546-RXN)
   enzyme: 2-oxo-Δ3-4,5,5-trimethylcyclopentenyl acetyl coA 1,2-monooxygenase, gene not recorded (protein 2-oxo-Δ3-4,5,5-trimethylcyclopentenyl acetyl coA 1,2-monooxygenase subunit); cofactors: FAD
   enzyme: 2-oxo-delta3-4,5,5-trimethylcyclopentenyl acetyl coA 1,2-monooxygenase [Pseudomonas putida], encoded by camG
7. [(2R)-3,3,4-trimethyl-6-oxo-3,6-dihydro-1H-pyran-2-yl]acetyl-CoA => H+ + Δ2,5-3,4,4-trimethylpimeloyl-CoA (R547-RXN; spontaneous)
8. Δ2,5-3,4,4-trimethylpimeloyl-CoA + 3 coenzyme A + H2O + H+ + an oxidized unknown electron carrier => isobutanoyl-CoA + 3 acetyl-CoA + a reduced unknown electron carrier (RXN-13045)
   no enzyme is linked to this step in the database

Genes (5): camC, camE36, camF2, camF1, camG
